# Glucocochlearin
KEGG compound C08407
Also called: 1-Methylpropyl glucosinolate

## Properties
* Formula: C11H21NO9S2
* Exact mass: 375.0658
* Mol weight: 375.42

## Pathways
* Biosynthesis of secondary metabolites (map01110)
* 2-Oxocarboxylic acid metabolism (map01210)

## Classification
* Phytochemical compounds > Amino acid related compounds > Glucosinolates > Glucosinolates derived from isoleucine

## Cross-references
* CAS: 499-24-1
* PubChem: 10603
* NIKKAJI: J2.359.684I
